Subunit: BECN1
Organism: Homo sapiens

Complexes listed under this subunit:
BECN1 x2 [PDB; PDB:5hhe]
BECN1, ATG14, PIK3C3 [KEGG-MEDICUS]
BECN1, PIK3C3, NRBF2, PIK3R4, UVRAG [KEGG-MEDICUS]
BECN1, ATG14, PIK3C3, PIK3R4, AMBRA1 [KEGG-MEDICUS]
BCL2 x4, BECN1 x4 [PDB; PDB:5vay, PDB:5vax, PDB:5vau]
BECN1, ATG14, PIK3C3, NRBF2, PIK3R4 [KEGG-MEDICUS, hu.MAP2]
BCL2L1 x4, BECN1 x4 [PDB; PDB:6dco, PDB:2p1l, PDB:2pon, PDB:6dcn]
Beclin-1 complex: BECN1, PIK3C3, PIK3R4, AMBRA1, UVRAG, SH3GLB1 [SPIKE]
Bcl-2-Beclin1-UVRAG-PI(3)KC3 complex: BCL2, BECN1, PIK3C3, PIK3R4, UVRAG [CORUM; PMID 16799551]
Vps34 Complex II: BECN1, PIK3C3, PIK3R4, UVRAG [ComplexPortal, SIGNOR, SPIKE, hu.MAP; PMID 14755292, 16467569]
phosphatidylinositol (PtdIns) 3-kinase complex (functions in CPY sorting): BECN1, PIK3C3, PIK3R4 [Compleat; PMID 11157979]
Vps34 Complex I: BECN1, ATG14, PIK3C3, PIK3R4 [CFinder, Compleat, ComplexPortal, PDB, SIGNOR; PMID 14755292, 16467569; PDB:8sor]